New perspectives for targeting RAF kinase in human cancer
New perspectives for targeting RAF kinase in human cancer. Zoi Karoulia, et al. Nat Rev Cancer. 2017 Nov;17(11):676-691. PMC6000833, F4

a ∣ Relief of negative feedback. At steady state, hyperactivated ERK downstream of mutant BRAF suppresses RAS due to negative feedback. Addition of a RAF inhibitor results in relief of negative feedback and RAS activation, which in turn promotes increased flux through ERK signalling and RAF dimerization,,. Activation indicated by a green halo around the protein. b ∣ Pathway reactivation due to paracrine signalling by components of the tumour microenvironment (TME). Stromal cells in the TME release growth factors (exemplified here by hepatocyte growth factor (HGF)) and cytokines, which promote resistance to RAF inhibitors by activating parallel survival pathways, such as PI3K signalling, or by activating RAS-. c ∣ Structural constraints. RAF dimerization promotes an adaptive response to αC-OUT RAF inhibitors due to negative allostery for inhibitor binding to the second protomer of a RAF dimer when the first is occupied by inhibitor. αC-IN RAF inhibitors are predicted to overcome this resistance mechanism by binding with similar affinity to both protomers of the RAF dimer. All of these mechanisms of adaptive response are interconnected and converge upon structural constraints for inhibitor binding. Relief of negative feedback promotes upstream receptor tyrosine kinase activation, which may be further enhanced by growth factors and cytokines released in the TME. Both mechanisms promote increased flux in the pathway and levels of active RAF molecules. They also promote RAF dimerization, which prevents effective RAF inhibition by current clinical αC-OUT RAF inhibitors due to negative allostery. GAB1, growth factor receptor-bound protein 2-associated binding protein 1; GRB2, growth factor receptor-bound protein 2.
